Organism: Homo sapiens
Source: miRTarBase
Content: experimentally tested microRNA to target interactions; genes are those of the organism named

Repressed targets with strong evidence (36):
- BCL2 (BCL2 apoptosis regulator): Luciferase reporter assay, Western blot; PMID 27422937
- C1GALT1 (core 1 synthase, glycoprotein-N-acetylgalactosamine 3-beta-galactosyltransferase 1): Microarray, luciferasereporterassay, westernblotting, qrt-pcr; PMID 33935780
- CASP3 (caspase 3): Luciferase reporter assay, qRT-PCR, Western blot (site CUACCUCA); Luciferase reporter assay, qRT-PCR, Western blot; PMID 26367177, 19815577, 26263183
- CBL (Cbl proto-oncogene): Microarray, qRT-PCR, Western blot (site AAGCAGAAUAUUCUCCUACCUCA, CUCCCUCCUCUCUACCUACCUCU); PMID 23434382
- CCL2 (C-C motif chemokine ligand 2): ELISA, Luciferase reporter assay, qRT-PCR, Western blot; PMID 26126865
- CCL5 (C-C motif chemokine ligand 5): ELISA, Luciferase reporter assay, qRT-PCR, Western blot (site ugcagugagcugagauugugcca); PMID 26126865
- CCND2 (cyclin D2): GFP reporter assay (site AUUCUUUACCUC); PMID 26840039
- CCNJ (cyclin J): Luciferase reporter assay (site uuuucaguauuuuaacuaccuca); PMID 23188821
- CHUK (component of inhibitor of nuclear factor kappa B kinase complex): Luciferase reporter assay; PMID 25623956
- CTNND1 (catenin delta 1): Luciferase reporter assay (site CCAGCCACAGUGCAGCUACCUCA, CCAGCCACAGUGCAGGAUGGAGA); PMID 26263183
- CYP19A1 (cytochrome P450 family 19 subfamily A member 1): Luciferase reporter assay, qRT-PCR, Western blot (site AAGUAUUUUUUAAUCCUACCUCA); qRT-PCR, Luciferase reporter assay, Western blot (site CUACCUCA); PMID 22492871, 25496461
- DSCR8 (Down syndrome critical region 8): Luciferase reporter assay, Western blotting, Immunoprecipitaion (IP), qRT-PCR; PMID 32984052
- E2F2 (E2F transcription factor 2): Northern blot, Western blot, qRT-PCR, ChIP, Luciferase reporter assay; PMID 19528081
- E2F5 (E2F transcription factor 5): qRT-PCR, Luciferase reporter assay, Immunofluorescence, Immunoprecipitaion, Western blot; PMID 25422988
- EDN1 (endothelin 1): Luciferase reporter assay (site UCUACCUC); PMID 26098770
- EZH2 (enhancer of zeste 2 polycomb repressive complex 2 subunit): Immunoblot, Immunohistochemistry, Luciferase reporter assay, Microarray, qRT-PCR (site AUCUGCUACCUCC); Luciferase reporter assay, qRT-PCR, Western blot (site CUUCAGGAACCUCGAGUACUGUG, CUUCAGGAACCUCGAAUCGUGAG); PMID 21368858, 27890434
- HK2 (hexokinase 2): Luciferase reporter assay, qRT-PCR, Western blot (site AUGGAG); PMID 28025745
- HLF (HLF transcription factor, PAR bZIP family member): Luciferase reporter assay, Western blotting, ChIP-seq, qRT-PCR (site GAGGUUUCAGAAACCUACCUCG); PMID 32637414
- HMGA2 (high mobility group AT-hook 2): Northern blot, qRT-PCR, Western blot;Other; Luciferase reporter assay, Western blot (site ccCACUACUCAAUACUACCUCu); Northern blot, qRT-PCR, Other, Microarray, Western blot;Other, PAR-CLIP, HITS-CLIP, Luciferase reporter assay, Western blot (site ACUUGAAG); Northern blot, qRT-PCR, Other, Microarray, Western blot;Other, PAR-CLIP, HITS-CLIP, Luciferase reporter assay, Western blot; PMID 17222355, 24392454, 31670857, 20130964
- IGF1 (insulin like growth factor 1): Luciferase reporter assay, qRT-PCR, Western blot (site UUCACAAGCCUCCUGUACCUCAG, UUCACAAGCCUCCUGUAggagAG); PMID 26722410
- IGF1R (insulin like growth factor 1 receptor): Luciferase reporter assay, Western blotting, qRT-PCR, in vitro cullelar assays; PMID 38504194
- IGF2BP1 (insulin like growth factor 2 mRNA binding protein 1): PAR-CLIP, luciferasereporterassay, westernblotting, qrt-pcr, microarray; PMID 32428701
- IL13 (interleukin 13): Luciferase reporter assay, Reporter assay;Other (site cuguguacagaauucugcuaccuca); PMID 21616524
- IL6 (interleukin 6): Luciferase reporter assay, qRT-PCR, Western blot (site UGGAAAGUGUAGGCUUACCUCAA, UGGAAAGUGUAGGCUAUCGUGAA); Microarray, Luciferase reporter assay, qRT-PCR, Western blot (site UGGAAAGUGUAGGCUUACCUCAA); PMID 26587789, 31886314
- ITGB3 (integrin subunit beta 3): Luciferase reporter assay, qRT-PCR, Western blot (site CUACCUC, ACUGUAA); PMID 26445551
- MYC (MYC proto-oncogene, bHLH transcription factor): Luciferase reporter assay, Northern blot, qRT-PCR, ChIP; Luciferase reporter assay, Northern blot, qRT-PCR, ChIP, Microarray, Other, TRAP; PMID 19528081, 20130964
- NRAS (NRAS proto-oncogene, GTPase): Immunofluorescence, In situ hybridization, Microarray, qRT-PCR, Western blot (site GAAUAACUACCUCC, GAAUAAGAUGCUGC); PMID 26244871
- PAK1 (p21 (RAC1) activated kinase 1): Luciferase reporter assay; PMID 26884926
- PBX3 (PBX homeobox 3): Luciferase reporter assay, qRT-PCR, Western blot (site CAAAACACAGCUUUAUUACCUCA, UAGAGUGCUCACUUACUACCUCU); PMID 28124208
- PGRMC1 (progesterone receptor membrane component 1): Luciferase reporter assay, qRT-PCR, Western blot (site UGAUUUCUGUUUUAUCUACCUCU); PMID 22492871
- PPP1R15B (protein phosphatase 1 regulatory subunit 15B): PAR-CLIP, luciferasereporterassay, westernblotting, qrt-pcr; PMID 31615341
- SALL4 (spalt like transcription factor 4): Luciferase reporter assay, qRT-PCR, Western blot; PMID 27677076
- SLC31A1 (solute carrier family 31 member 1): Luciferase reporter assay; PMID 27270317
- SNX6 (sorting nexin 6): Luciferase reporter assay, qRT-PCR, Western blot (site AAAGGACAUACUGACCUACCUCA, AAAGGACAUACUGACGAAGCGAA); PMID 27541017
- SOCS4 (suppressor of cytokine signaling 4): Luciferase reporter assay, Northern blot, qRT-PCR, Western blot, Reporter assay;Western blot;qRT-PCR;Other (site TACAAGGTTAGAAAAGTCTCATACTACCTCATCTTTA, TACAAGGTTAGAAAAGTCTCAATGATGGAGTAGTTTA); PMID 20486857
- TUSC2 (tumor suppressor 2, mitochondrial calcium regulator): Luciferase reporter assay, Western blot (site AGCAUUUCAGCCGUUUGCUACCUCG); Luciferase reporter assay, Western blot, qRT-PCR, Other; PMID 19671678, 20130964

Tested and not found to be a functional target (5):
- E2F1 (E2F transcription factor 1): Luciferase reporter assay; PMID 19528081
- IL10 (interleukin 10): Luciferase reporter assay, qRT-PCR, Western blot; PMID 26367177
- KLF13 (KLF transcription factor 13): qRT-PCR; PMID 20589685
- MPL (MPL proto-oncogene, thrombopoietin receptor): Luciferase reporter assay; PMID 20445018
- NCOA3 (nuclear receptor coactivator 3): Luciferase reporter assay; PMID 19528081

Weak evidence from CLASH, PMID 23622248 (3):
CDC42BPA, E2F4, NDUFAF3

Weak evidence from HITS-CLIP, PMID 19536157 (2):
NAP1L1, PAFAH2

Weak evidence from HITS-CLIP, PMID 23313552 (16):
- ADH5 (alcohol dehydrogenase 5 (class III), chi polypeptide)
- AMD1 (adenosylmethionine decarboxylase 1)
- ATXN2 (ataxin 2)
- CHTOP (chromatin target of PRMT1)
- CTPS1 (CTP synthase 1)
- DNAJC28 (DnaJ heat shock protein family (Hsp40) member C28)
- EDEM3 (ER degradation enhancing alpha-mannosidase like protein 3)
- FPR1 (formyl peptide receptor 1)
- IPO9 (importin 9)
- KIAA1328 (KIAA1328)
- NHLRC2 (NHL repeat containing 2)
- POLR3D (RNA polymerase III subunit D)
- PRSS22 (serine protease 22)
- ZNF417 (zinc finger protein 417)
- ZNF443 (zinc finger protein 443)
- ZNF799 (zinc finger protein 799)

Weak evidence from HITS-CLIP, PMID 23706177 (19):
ZFAND4, ITGA3, COX6B1, STAT2, RFC2, BRI3BP, ZNF578, ARL8B, DNAH9, RAB19, PRIM2, INTS7, MTX3, EIF4A3, DTX3L, SLC38A7, SAR1A, ZNF584, ZNF738

Weak evidence from HITS-CLIP, PMID 23824327 (3):
- FMO4 (flavin containing dimethylaniline monoxygenase 4)
- RWDD1 (RWD domain containing 1)
- ZNF556 (zinc finger protein 556)

Weak evidence from Microarray, PMID 19088304 (464):
MIOS, BCL9, COA1, GNPTAB, SLC16A3, IL6R, EGLN3, ATP13A3, NNMT, RBPMS, WNT10B, EIF2S3, TEX10, ASCC3, SRGAP2, CCNF, ADA, PLAG1, MED6, ZBTB39, HBEGF, PABPC4, PPT2, RBM19, RND3,
ANKRD11, GCNT2, OSBPL10, H2BC5, SNRPA1, LRIG1, SLC19A2, KCNJ15, GNG5, ARCN1, SNRPC, EIF3J, PDSS1, CDK7, DIPK1A, CPOX, A2M, PLOD2, PHKA1, ABCC5, PPP4C, LIFR, TES, RNF111, ABCC1,
PLPP3, TBC1D30, COLGALT1, CLP1, DDX10, FOXO1, TRIB1, DPAGT1, OXA1L, TWNK, SEC24B, BIN3, H2BC10, RNF44, NIPSNAP1, TFPI, WBP11, FZD3, GMPR2, SOX4, CHD7, GABRE, WDR33, USP10, SNX5,
HEG1, H2BC13, TET3, HSPB7, PXDN, SEMA3G, OSMR, STEAP3, MKNK2, TRAM2, H2BC17, ACTL8, ADGRG1, GLMN, P2RX5, REL, WARS2, CYB5R3, H2BC8, GPN1, SMARCC1, IMPDH1, MYLK3, CNNM4, THAP12,
TNFRSF21, FAS, CPA4, MRPL12, TEAD1, LRFN4, ERGIC2, NR2F6, JMJD4, NOLC1, COX10, FKBP3, NUAK2, ARID1A, EIF4E2, PSMD11, NFIL3, LGR4, AVEN, PICALM, DOCK5, PGAP6, SLC2A3, SMARCA4, SNX24,
ZNF74, GALNT2, MCAT, TTLL4, ADGRE2, IL32, CD46, PUDP, TNFSF9, RHBDF2, H2AC11, TAF5L, MED24, VAV3, SMUG1, CDKAL1, PRDM4, H2BC7, USP36, PPRC1, CDKN1A, ZFAND3, CLUH, CDC25A, RPAP1,
DUSP10, DICER1, ACKR3, ZFX, TBC1D4, MEAK7, TEAD4, TXLNG, MAST4, POLR1D, POM121, GPR37, PROSER1, PPAT, TARBP2, TMEM164, SORD, SLC25A32, DYRK2, NME6, ALG3, ATG9A, GDAP2, CEBPD, BAZ1A,
GNG5B, DOCK4, H4C8, H2BC11, CHML, KPNA6, MTPAP, CTSC, ATP7B, SUPV3L1, UBE2D3, PHACTR4, COIL, C10orf88, FZD10, PRRC2C, ZDHHC3, ZFAND5, CDK17, GATA6, TMEM38B, ZBTB10, LTBR, SMAD7, XPO4,
MIR671, UTP20, SCHIP1, MLXIP, CALCB, AK2, CHPF2, ICAM1, DTX4, RPS6KB2, DIDO1, ZBED4, ECM2, ZNF573, SCG2, SENP2, TMEM147, UST, E2F6, SERTAD2, TMEM131L, PLCXD1, AASDHPPT, TRAF1, MOB3B,
FNDC3B, ABT1, H2BC20P, VANGL1, TFAP2A, TIMM13, INHBE, VPS54, IQCB1, LAMC1, CNIH1, NKAPD1, MBNL2, ZFHX3, RB1CC1, BTBD3, ZBTB24, FNDC3A, THOC5, KLF10, LMO7, H2AC6, NFKB2, ZNF281, RAB30,
PTTG1IP, SIGMAR1, SPARCL1, DHX57, TLCD3A, ADAMTS5, H2BC9, VGLL3, SNORA25, FRMD4B, NARF, IRS2, NREP, ZNF200, URB2, VPS33A, FLAD1, SEMA3C, TNS1, ARID3A, TTI1, SACS, OGA, CHD4, H2BC6,
PDHB, TRAF3IP2, H4C14, NAV2, RASSF9, RHOBTB3, TPST2, IP6K2, NELFCD, TAB2, PNRC1, POU2F1, ZNF202, CEMIP2, TGFBR1, XK, JAG1, MED8, USP3, MITF, PIGC, BIRC3, DOLK, BMP2K, GATAD2A,
SINHCAF, HIVEP1, RPS6KB1, ARSJ, NEK3, AHR, B4GALT3, CA9, PPAN, SUV39H1, ITGA5, MRPS2, SNAP23, CXCL2, SPRY1, TMEM41B, DENND2B, SYNGR2, TAF1D, RGS16, ZKSCAN8, TCERG1, MTF2, PALM2AKAP2, MIEF1,
STC2, IMP4, S100A8, PLAGL1, TAF5, BFAR, H2BC12, CANT1, MAPRE1, ZNF267, WDR73, TCIM, MAGEB2, RGS19, H3C4, ARHGAP28, DCPH1, SLC7A6, NPR3, CDC23, CFB, SLC5A6, GAPVD1, MACIR, IFNGR1,
NLE1, CLINT1, SLC25A13, HMGA1, MRS2, ASAP1, IGF2BP2, NAA15, IFI16, PMAIP1, BTN2A1, PUS1, WDR74, OLR1, COQ10B, CHD1, CRTAP, MYBBP1A, PLAGL2, IER3, PPARGC1A, CHRNA9, LPCAT3, PLK2, NRBF2,
SLC61A1, CRKL, ASMTL, RNF13, ABCF1, SLC19A3, LEPROTL1, NUP98, PIK3C3, PDCD11, GRPEL1, SLC17A5, AGPS, H1-2, TENT5C, TNFRSF9, PCTP, ATP6V1G1, SLC35F2, MAGEA2B, KCTD14, ZNF473, VAMP3, PRKAA2, C3,
ALG8, AKR1C3, CCNA2, SGMS1, DENND1A, ADCY9, TIMM17B, CAP1, ALKBH1, POLR3E, C19orf53, FADS3, RETREG3, MTUS1, TSC22D2, PALMD, RIPK2, PARP12, IFNAR1, CRYBG1, AKR1B10, PSME4, CHST11, COG5, CDC34,
MAGEA6, ERO1A, MED13L, CDKN1B, ROR1, TNFSF10, RAPGEF4, SLC2A14, GNA12, H2BC4, KCTD5, H4C15, POM121C, RRP1B, SOAT1, MMACHC, UTP25, MAGEA2, KLF3, ARRB1, CHST3, MRTO4, SEC31A, TMEM45A, CAPN15,
DBF4, H2BC18, ESRP2, RASAL2, YIPF1, CDKN2B, YOD1, HMMR, DUSP9, RABGGTB, SLC35D2, RTCA, STK17B, FGD6

Weak evidence from PAR-CLIP, PMID 20371350 (14):
ABHD17C BACH1 C1orf21 CALU EMILIN2 GOLGA4 PARP16 PEG10 SURF4 TGOLN2 THYN1 TRIM71 VCF1 ZBTB37

Weak evidence from PAR-CLIP, PMID 21572407 (44):
- LRIG3 (leucine rich repeats and immunoglobulin like domains 3)
- MSI2 (musashi RNA binding protein 2)
- SUOX (sulfite oxidase)
- PDZD8 (PDZ domain containing 8)
- ARIH1 (ariadne RBR E3 ubiquitin protein ligase 1)
- PLEKHA3 (pleckstrin homology domain containing A3)
- ZNF264 (zinc finger protein 264)
- PEX11B (peroxisomal biogenesis factor 11 beta)
- ADIPOR2 (adiponectin receptor 2)
- FAM222B (family with sequence similarity 222 member B)
- MCF2L2 (MCF.2 cell line derived transforming sequence-like 2)
- EPHA4 (EPH receptor A4)
- PM20D2 (peptidase M20 domain containing 2)
- HAND1 (heart and neural crest derivatives expressed 1)
- C19orf47 (chromosome 19 open reading frame 47)
- MXD1 (MAX dimerization protein 1)
- ACTA1 (actin alpha 1, skeletal muscle)
- PMPCA (peptidase, mitochondrial processing subunit alpha)
- TXLNA (taxilin alpha)
- ASPNAT (aspartate N-acetyltransferase)
- NAA30 (N-alpha-acetyltransferase 30, NatC catalytic subunit)
- AKAP8 (A-kinase anchoring protein 8)
- FBXL20 (F-box and leucine rich repeat protein 20)
- RRM2 (ribonucleotide reductase regulatory subunit M2)
- HASPIN (histone H3 associated protein kinase)
- IGF2BP3 (insulin like growth factor 2 mRNA binding protein 3)
- USP38 (ubiquitin specific peptidase 38)
- CDV3 (CDV3 homolog)
- UBXN2B (UBX domain protein 2B)
- SALL3 (spalt like transcription factor 3)
- ZNF460 (zinc finger protein 460)
- ZNF611 (zinc finger protein 611)
- DUSP1 (dual specificity phosphatase 1)
- COLEC12 (collectin subfamily member 12)
- CCNT2 (cyclin T2)
- RAD18 (RAD18 E3 ubiquitin protein ligase)
- RBM12B (RNA binding motif protein 12B)
- DNAL1 (dynein axonemal light chain 1)
- ECHDC1 (ethylmalonyl-CoA decarboxylase 1)
- SLC16A9 (solute carrier family 16 member 9)
- MAPK6 (mitogen-activated protein kinase 6)
- BEND4 (BEN domain containing 4)
- PRORP (protein only RNase P catalytic subunit)
- TGFBR3 (transforming growth factor beta receptor 3)

Weak evidence from PAR-CLIP, PMID 22012620 (5):
- LEFTY1 (left-right determination factor 1)
- OPRL1 (opioid related nociceptin receptor 1)
- RRAD (RRAD, Ras related glycolysis inhibitor and calcium channel regulator)
- SOD2 (superoxide dismutase 2)
- WASL (WASP like actin nucleation promoting factor)

Weak evidence from PAR-CLIP, PMID 22100165 (5):
KIF27 ZNF774 ANKRD46 COXFA4P1 FMNL3

Weak evidence from PAR-CLIP, PMID 22291592 (4):
- SLC12A7 (solute carrier family 12 member 7)
- PLEKHO1 (pleckstrin homology domain containing O1)
- SNX17 (sorting nexin 17)
- TBC1D19 (TBC1 domain family member 19)

Weak evidence from PAR-CLIP, PMID 23446348 (26):
- ZCCHC3 (zinc finger CCHC-type containing 3)
- ESPL1 (extra spindle pole bodies like 1, separase)
- PPP2R2A (protein phosphatase 2 regulatory subunit Balpha)
- TSLIG1 (tRNA splicing ligase complex subunit 1)
- SMC1A (structural maintenance of chromosomes 1A)
- AK4 (adenylate kinase 4)
- STK4 (serine/threonine kinase 4)
- TRMO (tRNA methyltransferase O)
- ZNF644 (zinc finger protein 644)
- RDX (radixin)
- C1orf210 (chromosome 1 open reading frame 210)
- FBXW2 (F-box and WD repeat domain containing 2)
- DNA2 (DNA replication helicase/nuclease 2)
- ONECUT2 (one cut homeobox 2)
- DIABLO (diablo IAP-binding mitochondrial protein)
- ARID3B (AT-rich interaction domain 3B)
- DVL3 (dishevelled segment polarity protein 3)
- NUP155 (nucleoporin 155)
- ZNF566 (zinc finger protein 566)
- CD59 (CD59 molecule (CD59 blood group))
- FERRY3 (FERRY endosomal RAB5 effector complex subunit 3)
- FZD9 (frizzled class receptor 9)
- FIGN (fidgetin, microtubule severing factor)
- IKZF3 (IKAROS family zinc finger 3)
- NCKIPSD (NCK interacting protein with SH3 domain)
- IGDCC4 (immunoglobulin superfamily DCC subclass member 4)

Weak evidence from PAR-CLIP, PMID 23592263 (73):
- ACOT9 (acyl-CoA thioesterase 9)
- AHCYL2 (adenosylhomocysteinase like 2)
- AP1S1 (adaptor related protein complex 1 subunit sigma 1)
- AREL1 (apoptosis resistant E3 ubiquitin protein ligase 1)
- ATG12 (autophagy related 12)
- ATP6V1F (ATPase H+ transporting V1 subunit F)
- ATXN7L3 (ataxin 7 like 3)
- ATXN7L3B (ataxin 7 like 3B)
- BZW1 (basic leucine zipper and W2 domains 1)
- C1RL (complement C1r subcomponent like)
- CCND1 (cyclin D1)
- CEP120 (centrosomal protein 120)
- COL8A1 (collagen type VIII alpha 1 chain)
- CRY2 (cryptochrome circadian regulator 2)
- DISC1 (DISC1 scaffold protein)
- EFHD2 (EF-hand domain family member D2)
- EIF4G2 (eukaryotic translation initiation factor 4 gamma 2)
- FAM43A (family with sequence similarity 43 member A)
- FXN (frataxin)
- GABPB1 (GA binding protein transcription factor subunit beta 1)
- GLO1 (glyoxalase I)
- GRPEL2 (GrpE like 2, mitochondrial)
- HERPUD1 (homocysteine inducible ER protein with ubiquitin like domain 1)
- ICOSLG (inducible T cell costimulator ligand)
- IFNLR1 (interferon lambda receptor 1)
- KCTD21 (potassium channel tetramerization domain containing 21)
- KIAA0930 (KIAA0930)
- KLHDC8B (kelch domain containing 8B)
- KREMEN1 (kringle containing transmembrane protein 1)
- LIMD2 (LIM domain containing 2)
- LRRC20 (leucine rich repeat containing 20)
- LYN (LYN proto-oncogene, Src family tyrosine kinase)
- MAP2K7 (mitogen-activated protein kinase kinase 7)
- MDM4 (MDM4 regulator of p53)
- MEIS3P1 (Meis homeobox 3 pseudogene 1)
- MLLT10 (MLLT10 histone lysine methyltransferase DOT1L cofactor)
- NAA20 (N-alpha-acetyltransferase 20, NatB catalytic subunit)
- NOA1 (nitric oxide associated 1)
- NOM1 (nucleolar protein with MIF4G domain 1)
- NR6A1 (nuclear receptor subfamily 6 group A member 1)
- NUCB2 (nucleobindin 2)
- OPA3 (outer mitochondrial membrane lipid metabolism regulator OPA3)
- OTULINL (OTU deubiquitinase with linear linkage specificity like)
- PCGF3 (polycomb group ring finger 3)
- PDP2 (pyruvate dehydrogenase phosphatase catalytic subunit 2)
- PGM2L1 (phosphoglucomutase 2 like 1)
- PLXND1 (plexin D1)
- POFUT3 (protein O-fucosyltransferase 3)
- POLR2D (RNA polymerase II subunit D)
- QDPR (quinoid dihydropteridine reductase)
- RAB40C (RAB40C, member RAS oncogene family)
- RABL2A (RAB, member of RAS oncogene family like 2A)
- RABL2B (RAB, member of RAS oncogene family like 2B)
- RHD (Rh blood group D antigen)
- RIMOC1 (RAB7A interacting MON1-CCZ1 complex subunit 1)
- RNF144B (ring finger protein 144B)
- RRM1 (ribonucleotide reductase catalytic subunit M1)
- SACK1G (scaffolding CK1 anchoring protein G)
- SLC11A2 (solute carrier family 11 member 2)
- SOCS1 (suppressor of cytokine signaling 1)
- SYNJ2BP (synaptojanin 2 binding protein)
- THEM6 (thioesterase superfamily member 6)
- TMED5 (transmembrane p24 trafficking protein 5)
- TMTC3 (transmembrane O-mannosyltransferase targeting cadherins 3)
- TUBB2A (tubulin beta 2A class IIa)
- VCL (vinculin)
- YAE1 (YAE1 maturation factor of ABCE1)
- YWHAZ (tyrosine 3-monooxygenase/tryptophan 5-monooxygenase activation protein zeta)
- ZBTB5 (zinc finger and BTB domain containing 5)
- ZC3HAV1L (ZC3HAV1 like)
- ZNF28 (zinc finger protein 28)
- ZNF587 (zinc finger protein 587)
- ZNF8 (zinc finger protein 8)

Weak evidence from PAR-CLIP, PMID 24398324 (23):
ACER2 CELF1 CEP135 CLDN12 GGA3 KMT2D KPNA5 MBD2 MFSD8 NHLRC3 NSD1 PDE12 PLCG2 RAB11FIP4 RBFOX2 RNFT1 SDR42E1 SEMA4C SLC10A7 SMARCAD1 SMCR8 STRN SUMO1

Weak evidence from PAR-CLIP, PMID 26701625 (25):
CASTOR2 CRX CXCL8 DYRK3 FNDC9 GATM GPAT4 KIAA1143 MARCKSL1 MARS2 MEF2D MIDN MYO18A PBX2 PDLIM5 PLD3 POLL POTEG POTEM SOCS7 SYT1 TOMM40L TRAPPC10 TUBB4A ZNF609

Weak evidence from PAR-CLIP, PMID 27292025 (8):
USP47 AQP6 STX3 PRR5-ARHGAP8 PDGFB MAGEA3 TMED4 MAGEA12

Weak evidence from qRT-PCR, PMID 17942906 (12):
SLC20A1, MEIS1, ACADM, CNOT4, CBX5, ZMPSTE24, CHRNB1, HNRNPDL, THBS1, AMMECR1, SERP1, ZFP36L1

microRNA: hsa-miR-98-5p
